Pathway figure: Predicted model for Ras-MAPK pathway controlling the differentiation of workers into neotenic reproductives
Paper: Transcriptome changes reveal the genetic mechanisms of the reproductive plasticity of workers in lower termites. Chenxu Ye, et al. BMC Genomics. 2019;20:702. PMC6734246, Fig. 6

Caption: Predicted model for Ras-MAPK pathway controlling the differentiation of workers into neotenic reproductives. When cell surface receptor accepts extracellular signaling from the absence of queen pheromone, a increase in intracellular Ca2+ is triggered via Ca2+ channels. Ca2+ enters the cytoplasm where it binds and activates calmodulin (CaM). Ca2+-CaM can act on Ras in the cytoplasmic surface. Ras binds GTP. Activated Ras initiates the Raf-1, and through the MEK/ERK MAPK pathway, triggers signaling to the nucleus
